Pathway figure: Non-Smad signaling in response to TGFB1 and BMP-7
Paper: Mesenchymal Conversion of Mesothelial Cells Is a Key Event in the Pathophysiology of the Peritoneum during Peritoneal Dialysis. Manuel López-Cabrera. Adv Med. 2014;2014:473134. PMC4590954, F5
Text mining of the figure suggests these Homo sapiens genes: BMP7, GRB2, TRAF6, MTOR, CTNNB1, CDH1, CDH2

Caption: Non-Smad signaling in response to TGF-β1 and BMP-7. TGF-β1 activates MAP kinases JNK and p38 signaling and NF-κB through the activation of TAK1 by receptor-associated TRAF6. TGF-β1 also activates MAP kinase ERK 1/2 signaling through recruitment and phosphorylation of Shc by the TGF-β1 type I receptor. In MCs the p38-mediated pathway acts as modulator of the mesenchymal conversion by a feedback mechanism based on the downregulation of ERKs 1/2, NF-κB, and TAK-1 activities. Interestingly, BMP-7 activates p38 signaling by receptor-associated XIAB, which may contribute to the maintaining epithelial-like phenotype. TGF-β1 also induces PI3-K/Akt pathway leading to the activation of mTOR and the stabilization of β-catenin and snail through the inactivation of GSK-3β. As a result, β-catenin localizes to the nucleus, where it feeds into the Wnt signaling pathway by interacting with lymphoid enhancer factor-1/T-cell factor (LEF1/TCF) and contributes to the transcription of mesenchymal-related genes. In addition, the nuclear translocation of snail promotes the transcriptional repression of E-cadherin and other intercellular adhesion molecules.
